Regulon: Rv2887 regulon
Organism: Mycobacterium tuberculosis H37Rv
Source: CoryneRegNet 7
Regulator gene: HTH-type transcriptional regulator

Activated targets (1):
- Rv2887, HTH-type transcriptional regulator: site TGTCAGTATCCTTGAC, experimental (Minch et al. 2015), PMID 25581030

Repressed targets (7):
- PE_PGRS35 (Rv1983), PE-PGRS family protein PE_PGRS35: site CAGGGTCTTTGAT, experimental (Minch et al. 2015), PMID 25581030
- moeW (Rv2338c), molybdopterin biosynthesis protein MoeW: site TGTCAGGTACGTTGA, experimental (Minch et al. 2015), PMID 25581030
- purU (Rv2964), formyltetrahydrofolate deformylase: experimental (Minch et al. 2015), PMID 25581030
- Rv3127, hypothetical protein: site TGTCCACAACGTTGA, experimental (Minch et al. 2015), PMID 25581030
- Rv1565c, acyltransferase: site TGTCAACCATGTTGAC, experimental (Minch et al. 2015), PMID 25581030
- mce3R (Rv1963c), transcriptional repressor Mce3R: experimental (Minch et al. 2015), PMID 25581030
Operon starting at Rv3162c
  - moxR3 (Rv3164c), methanol dehydrogenase transcriptional regulator MoxR: site TGTCAAGGAACTTG, experimental (Minch et al. 2015), PMID 25581030
